# KNG1
Organism: Homo sapiens
Protein name: Kininogen-1

Receptors in cell-cell communication lists:
- BDKRB1 (B1 bradykinin receptor): listed by CellCall (via LIANA), CellChatDB (via LIANA), CellChatDB v2, CellPhoneDB (via LIANA), CellPhoneDB v5, CellTalkDB, Cellinker (via LIANA), ConnectomeDB2025, Guide to Pharmacology (via LIANA), HPMR (via LIANA), LIANA consensus, LRdb, NicheNet v1, NicheNet v2, OmniPath ligrecextra, Pavlicev 2017, Ramilowski 2015, connectomeDB2020, iTALK; BRADYKININ signalling; secreted signaling; KEGG: hsa04080; Signaling by Kininogen; ligand-receptor; secreted ligand; literature supported; stimulation; PMID 8856107, 8063797, 9111052, 10422787, 9313952, 34518695, 8735629
- BDKRB2 (B2 bradykinin receptor): listed by CellCall (via LIANA), CellChatDB (via LIANA), CellChatDB v2, CellPhoneDB v5, CellTalkDB, Cellinker (via LIANA), ConnectomeDB2025, Guide to Pharmacology (via LIANA), HPMR (via LIANA), LIANA consensus, LRdb, NicheNet v1, NicheNet v2, OmniPath ligrecextra, Pavlicev 2017, Ramilowski 2015, connectomeDB2020, iTALK; BRADYKININ signalling; secreted signaling; KEGG: hsa04080; Signaling by Kininogen; ligand-receptor; secreted ligand; literature supported; stimulation; PMID 8063797, 8302267, 9203620, 34518695, 35132089, 28966616
- PLAUR (Urokinase plasminogen activator surface receptor): listed by Baccin 2019 (via LIANA), CellTalkDB, Cellinker (via LIANA), ConnectomeDB2025, LIANA consensus, LRdb, NicheNet v1, NicheNet v2, OmniPath ligrecextra, Ramilowski 2015, connectomeDB2020, iTALK; secreted ligand; literature supported; predicted; PMID 14764580
- RXFP4 (Relaxin-3 receptor 2): listed by CellPhoneDB v5, CellTalkDB, Cellinker (via LIANA), ConnectomeDB2025, LIANA consensus, LRdb, NicheNet v1, NicheNet v2, OmniPath ligrecextra, Ramilowski 2015, connectomeDB2020, iTALK; Signaling by Kininogen; ligand-receptor; secreted ligand; literature supported; predicted; PMID 14530218
- ITGB2 (Integrin beta-2): listed by CellTalkDB, Cellinker (via LIANA), ConnectomeDB2025, LIANA consensus, LRdb, NicheNet v1, NicheNet v2, OmniPath ligrecextra, Ramilowski 2015, connectomeDB2020, iTALK; secreted ligand; literature supported; predicted; PMID 10845911
- GP1BA (Platelet glycoprotein Ib alpha chain): listed by CellTalkDB, ConnectomeDB2025, LIANA consensus, LRdb, NicheNet v1, NicheNet v2, OmniPath ligrecextra, Ramilowski 2015, connectomeDB2020, iTALK; secreted ligand; literature supported; predicted; PMID 9269768
- GPR135 (G protein-coupled receptor 135): listed by Cellinker (via LIANA), HPMR (via LIANA), LIANA consensus, LRdb, NicheNet v1, NicheNet v2, OmniPath ligrecextra, Ramilowski 2015, connectomeDB2020, iTALK; secreted ligand; literature supported; stimulation; PMID 14530218, 1374385
- SDC2 (Syndecan-2): listed by Baccin 2019 (via LIANA), CellTalkDB, LIANA consensus, LRdb, NicheNet v1, NicheNet v2, OmniPath ligrecextra, Ramilowski 2015, iTALK; putative; predicted; PMID 32196115, 10843988
- CD93 (Complement component C1q receptor): listed by CellTalkDB, Cellinker (via LIANA), LIANA consensus, LRdb, NicheNet v2, OmniPath ligrecextra, Ramilowski 2015, iTALK; literature supported; PMID 12213329, 8710908
- ITGAM (Integrin alpha-M): listed by CellTalkDB, ConnectomeDB2025, LIANA consensus, LRdb, OmniPath ligrecextra, Ramilowski 2015, iTALK; putative; PMID 32196115, 10845911
- MTNR1A (Melatonin receptor type 1A): listed by CellTalkDB, LIANA consensus, LRdb, NicheNet v1, OmniPath ligrecextra; predicted; PMID 32196115
- ADRA2A (Alpha-2A adrenergic receptor): listed by CellTalkDB, LIANA consensus, LRdb, OmniPath ligrecextra; PMID 32196115
- GRM7 (Metabotropic glutamate receptor 7): listed by CellTalkDB, LIANA consensus, LRdb, OmniPath ligrecextra; PMID 32196115
- ACKR3 (Atypical chemokine receptor 3): listed by NicheNet v1; predicted
- AGTR1 (Type-1 angiotensin II receptor): listed by NicheNet v1; predicted
- AGTR2 (Type-2 angiotensin II receptor): listed by NicheNet v1; predicted
- APLNR (Apelin receptor): listed by NicheNet v1; predicted
- AVPR1A (Vasopressin V1a receptor): listed by NicheNet v1; predicted
- AVPR1B (Vasopressin V1b receptor): listed by NicheNet v1; predicted
- C3AR1 (C3a anaphylatoxin chemotactic receptor): listed by NicheNet v1; predicted
- C5AR1 (C5a anaphylatoxin chemotactic receptor 1): listed by NicheNet v1; predicted
- CCKAR (Cholecystokinin receptor type A): listed by NicheNet v1; predicted
- CCKBR (Gastrin/cholecystokinin type B receptor): listed by NicheNet v1; predicted
- CCR1 (C-C chemokine receptor type 1): listed by NicheNet v1; predicted
- CCR10 (C-C chemokine receptor type 10): listed by NicheNet v1; predicted
- CCR2 (C-C chemokine receptor type 2): listed by NicheNet v1; predicted
- CCR3 (C-C chemokine receptor type 3): listed by NicheNet v1; predicted
- CCR4 (C-C chemokine receptor type 4): listed by NicheNet v1; predicted
- CCR5 (C-C chemokine receptor type 5): listed by NicheNet v1; predicted
- CCR6 (C-C chemokine receptor type 6): listed by NicheNet v1; predicted
- CCR7 (C-C chemokine receptor type 7): listed by NicheNet v1; predicted
- CCR8 (C-C chemokine receptor type 8): listed by NicheNet v1; predicted
- CCR9 (C-C chemokine receptor type 9): listed by NicheNet v1; predicted
- CXCR1 (C-X-C chemokine receptor type 1): listed by NicheNet v1; predicted
- CXCR2 (C-X-C chemokine receptor type 2): listed by NicheNet v1; predicted
- CXCR3 (C-X-C chemokine receptor type 3): listed by NicheNet v1; predicted
- CXCR4 (C-X-C chemokine receptor type 4): listed by NicheNet v1; predicted
- CXCR5 (C-X-C chemokine receptor type 5): listed by NicheNet v1; predicted
- CXCR6 (C-X-C chemokine receptor type 6): listed by NicheNet v1; predicted
- EDNRA (Endothelin-1 receptor): listed by NicheNet v1; predicted
- EDNRB (Endothelin receptor type B): listed by NicheNet v1; predicted
- F2R (Proteinase-activated receptor 1): listed by NicheNet v1; predicted
- F2RL1 (Proteinase-activated receptor 2): listed by NicheNet v1; predicted
- F2RL2 (Proteinase-activated receptor 3): listed by NicheNet v1; predicted
- F2RL3 (Proteinase-activated receptor 4): listed by NicheNet v1; predicted
- FPR1 (N-formyl peptide receptor 1): listed by NicheNet v1; predicted
- FPR2 (N-formyl peptide receptor 2): listed by NicheNet v1; predicted
- GALR1 (Galanin receptor type 1): listed by NicheNet v1; predicted
- GALR2 (Galanin receptor type 2): listed by NicheNet v1; predicted
- GALR3 (Galanin receptor type 3): listed by NicheNet v1; predicted
- GCGR (Glucagon receptor): listed by NicheNet v1; predicted
- GHSR (Growth hormone secretagogue receptor type 1): listed by NicheNet v1; predicted
- GNRHR (Gonadotropin-releasing hormone receptor): listed by NicheNet v1; predicted
- GRM4 (Metabotropic glutamate receptor 4): listed by NicheNet v1; predicted
- GRPR (Gastrin-releasing peptide receptor): listed by NicheNet v1; predicted
- HCRTR1 (Orexin/Hypocretin receptor type 1): listed by NicheNet v1; predicted
- HCRTR2 (Orexin receptor type 2): listed by NicheNet v1; predicted
- HRH1 (Histamine H1 receptor): listed by NicheNet v1; predicted
- HRH3 (Histamine H3 receptor): listed by NicheNet v1; predicted
- HRH4 (Histamine H4 receptor): listed by NicheNet v1; predicted
- HTR1A (5-hydroxytryptamine receptor 1A): listed by NicheNet v1; predicted
- HTR1B (5-hydroxytryptamine receptor 1B): listed by NicheNet v1; predicted
- HTR1D (5-hydroxytryptamine receptor 1D): listed by NicheNet v1; predicted
- HTR1F (5-hydroxytryptamine receptor 1F): listed by NicheNet v1; predicted
- HTR2A (5-hydroxytryptamine receptor 2A): listed by NicheNet v1; predicted
- HTR2B (5-hydroxytryptamine receptor 2B): listed by NicheNet v1; predicted
- HTR2C (5-hydroxytryptamine receptor 2C): listed by NicheNet v1; predicted
- HTR5A (5-hydroxytryptamine receptor 5A): listed by NicheNet v1; predicted
- KISS1R (KiSS-1 receptor): listed by NicheNet v1; predicted
- LPAR1 (Lysophosphatidic acid receptor 1): listed by NicheNet v1; predicted
- LPAR2 (Lysophosphatidic acid receptor 2): listed by NicheNet v1; predicted
- LPAR4 (Lysophosphatidic acid receptor 4): listed by NicheNet v1; predicted
- MCHR1 (Melanin-concentrating hormone receptor 1): listed by NicheNet v1; predicted
- MTNR1B (Melatonin receptor type 1B): listed by NicheNet v1; predicted
- NMBR (Neuromedin-B receptor): listed by NicheNet v1; predicted
- NMUR1 (Neuromedin-U receptor 1): listed by NicheNet v1; predicted
- NMUR2 (Neuromedin-U receptor 2): listed by NicheNet v1; predicted
- NPBWR1 (Neuropeptides B/W receptor type 1): listed by NicheNet v1; predicted
- NPFFR1 (Neuropeptide FF receptor 1): listed by NicheNet v1; predicted
- NPFFR2 (Neuropeptide FF receptor 2): listed by NicheNet v1; predicted
- NPSR1 (Neuropeptide S receptor): listed by NicheNet v1; predicted
- NPY1R (Neuropeptide Y receptor type 1): listed by NicheNet v1; predicted
- NPY2R (Neuropeptide Y receptor type 2): listed by NicheNet v1; predicted
- NPY4R (Neuropeptide Y receptor type 4): listed by NicheNet v1; predicted
- NPY5R (Neuropeptide Y receptor type 5): listed by NicheNet v1; predicted
- NTSR1 (Neurotensin receptor type 1): listed by NicheNet v1; predicted
- NTSR2 (Neurotensin receptor type 2): listed by NicheNet v1; predicted
- OPRD1 (Delta-type opioid receptor): listed by NicheNet v1; predicted
- OPRK1 (Kappa-type opioid receptor): listed by NicheNet v1; predicted
- OPRL1 (Nociceptin receptor): listed by NicheNet v1; predicted
- OPRM1 (Mu-type opioid receptor): listed by NicheNet v1; predicted
- OXTR (Oxytocin receptor): listed by NicheNet v1; predicted
- P2RY14 (P2Y purinoceptor 14): listed by NicheNet v1; predicted
- PROKR1 (Prokineticin receptor 1): listed by NicheNet v1; predicted
- PROKR2 (Prokineticin receptor 2): listed by NicheNet v1; predicted
- PTGDR2 (Prostaglandin D2 receptor 2): listed by NicheNet v1; predicted
- QRFPR (Pyroglutamylated RF-amide peptide receptor): listed by NicheNet v1; predicted
- RXFP3 (Relaxin-3 receptor 1): listed by NicheNet v1; predicted
- SSTR1 (Somatostatin receptor type 1): listed by NicheNet v1; predicted
- SSTR2 (Somatostatin receptor type 2): listed by NicheNet v1; predicted
- SSTR3 (Somatostatin receptor type 3): listed by NicheNet v1; predicted
- SSTR4 (Somatostatin receptor type 4): listed by NicheNet v1; predicted
- SSTR5 (Somatostatin receptor type 5): listed by NicheNet v1; predicted
- TACR1 (Substance-P receptor): listed by NicheNet v1; predicted
- TACR2 (Substance-K receptor): listed by NicheNet v1; predicted
- TACR3 (Neuromedin-K receptor): listed by NicheNet v1; predicted
- TRHR (Thyrotropin-releasing hormone receptor): listed by NicheNet v1; predicted
- UTS2R (Urotensin-2 receptor): listed by NicheNet v1; predicted
- XCR1 (Chemokine XC receptor 1): listed by NicheNet v1; predicted